2,5-diamino-6-(ribosylamino)-4(3H)-pyrimidinone 5'-phosphate reductase
Rhea reaction RHEA:27274

Enzyme classification: EC 1.1.1.302, 2,5-diamino-6-(ribosylamino)-4(3H)-pyrimidinone 5'-phosphate reductase
Equation: 2,5-diamino-6-(1-D-ribitylamino)pyrimidin-4(3H)-one 5'-phosphate + NAD(+) = 2,5-diamino-6-(1-D-ribosylamino)pyrimidin-4(3H)-one 5'-phosphate + NADH + H(+)
Left side:
- 2,5-diamino-6-(1-D-ribitylamino)pyrimidin-4(3H)-one 5'-phosphate [2,5-diamino-6-(1-D-ribitylamino)pyrimidin-4(3H)-one 5'-phosphate(2−)]: CHEBI:58890; formula C9H16N5O8P, charge -2; SMILES Nc1nc(NC[C@H](O)[C@H](O)[C@H](O)COP(=O)([O-])[O-])c(N)c(=O)[nH]1
- NAD(+) [NAD(1−)]: CHEBI:57540; formula C21H26N7O14P2, charge -1; SMILES NC(=O)c1ccc[n+]([C@@H]2O[C@H](COP(=O)([O-])OP(=O)([O-])OC[C@H]3O[C@@H](n4cnc5c(N)ncnc54)[C@H](O)[C@@H]3O)[C@@H](O)[C@H]2O)c1
Right side:
- 2,5-diamino-6-(1-D-ribosylamino)pyrimidin-4(3H)-one 5'-phosphate [2,5-diamino-6-(1-D-ribosylamino)pyrimidin-4(3H)-one 5'-phosphate(2−)]: CHEBI:59545; formula C9H14N5O8P, charge -2; SMILES Nc1nc(N[C@@H]2O[C@H](COP(=O)([O-])[O-])[C@@H](O)[C@H]2O)c(N)c(=O)[nH]1
- NADH [NADH(2−)]: CHEBI:57945; formula C21H27N7O14P2, charge -2; SMILES NC(=O)C1=CN([C@@H]2O[C@H](COP(=O)([O-])OP(=O)([O-])OC[C@H]3O[C@@H](n4cnc5c(N)ncnc54)[C@H](O)[C@@H]3O)[C@@H](O)[C@H]2O)C=CC1
- H(+) [hydron]: CHEBI:15378; formula H, charge 1; SMILES [H+]
Reaction SMILES (left to right): NC1=NC(NC[C@H](O)[C@H](O)[C@H](O)COP(=O)([O-])[O-])=C(N)C(=O)N1.NC(=O)C1=CC=C[N+]([C@@H]2O[C@H](COP(=O)([O-])OP(=O)([O-])OC[C@H]3O[C@@H](N4C=NC5=C4N=CN=C5N)[C@H](O)[C@@H]3O)[C@@H](O)[C@H]2O)=C1>>NC1=NC(N[C@@H]2O[C@H](COP(=O)([O-])[O-])[C@@H](O)[C@H]2O)=C(N)C(=O)N1.NC(=O)C1=CN([C@@H]2O[C@H](COP(=O)([O-])OP(=O)([O-])OC[C@H]3O[C@@H](N4C=NC5=C4N=CN=C5N)[C@H](O)[C@@H]3O)[C@@H](O)[C@H]2O)C=CC1.[H+]
Status: approved, chemically balanced.
Cross-references: MetaCyc RXN-10057; KEGG R09375

Enzymes curated in Swiss-Prot (12 proteins, 12 organisms):
- Aquifex aeolicus (strain VF5): ribD2, 2,5-diamino-6-ribosylamino-4(3H)-pyrimidinone 5'-phosphate reductase (O66747; experimental; PMID:18671734)
- Candida glabrata (strain ATCC 2001 / BCRC 20586 / JCM 3761 / NBRC 0622 / NRRL Y-65 / CBS 138) (Yeast) (Nakaseomyces glabratus): RIB7, 2,5-diamino-6-ribosylamino-4(3H)-pyrimidinone 5'-phosphate reductase (Q6FU96; experimental; PMID:18671734)
- Methanocaldococcus jannaschii (strain ATCC 43067 / DSM 2661 / JAL-1 / JCM 10045 / NBRC 100440) (Methanococcus jannaschii): arfC, 2,5-diamino-6-ribosylamino-4(3H)-pyrimidinone 5'-phosphate reductase (Q58085; experimental; PMID:11889103, PMID:16730025, PMID:18671734)
- Archaeoglobus fulgidus (strain ATCC 49558 / DSM 4304 / JCM 9628 / NBRC 100126 / VC-16): AF_2007, 2,5-diamino-6-ribosylamino-4(3H)-pyrimidinone 5'-phosphate reductase (O28272)
- Debaryomyces hansenii (strain ATCC 36239 / CBS 767 / BCRC 21394 / JCM 1990 / NBRC 0083 / IGC 2968) (Yeast) (Torulaspora hansenii): RIB7, 2,5-diamino-6-ribosylamino-4(3H)-pyrimidinone 5'-phosphate reductase (Q6BII9)
- Eremothecium gossypii (strain ATCC 10895 / CBS 109.51 / FGSC 9923 / NRRL Y-1056) (Yeast) (Ashbya gossypii): RIB7, 2,5-diamino-6-ribosylamino-4(3H)-pyrimidinone 5'-phosphate reductase (Q757H6)
- Kluyveromyces lactis (strain ATCC 8585 / CBS 2359 / DSM 70799 / NBRC 1267 / NRRL Y-1140 / WM37) (Yeast) (Candida sphaerica): RIB7, 2,5-diamino-6-ribosylamino-4(3H)-pyrimidinone 5'-phosphate reductase (Q6CJ61)
- Kluyveromyces marxianus (Yeast) (Candida kefyr): RIB7, 2,5-diamino-6-ribosylamino-4(3H)-pyrimidinone 5'-phosphate reductase (Q9P4B8)
- Methanothermobacter thermautotrophicus (strain ATCC 29096 / DSM 1053 / JCM 10044 / NBRC 100330 / Delta H) (Methanobacterium thermoautotrophicum): MTH_235, 2,5-diamino-6-ribosylamino-4(3H)-pyrimidinone 5'-phosphate reductase (O26337)
- Saccharolobus solfataricus (strain ATCC 35092 / DSM 1617 / JCM 11322 / P2) (Sulfolobus solfataricus): SSO2097, 2,5-diamino-6-ribosylamino-4(3H)-pyrimidinone 5'-phosphate reductase (P95872)
- Saccharomyces cerevisiae (strain ATCC 204508 / S288c) (Baker's yeast): RIB7, 2,5-diamino-6-ribosylamino-4(3H)-pyrimidinone 5'-phosphate reductase (P33312)
- Schizosaccharomyces pombe (strain 972 / ATCC 24843) (Fission yeast): SPBC21C3.10c, 2,5-diamino-6-ribosylamino-4(3H)-pyrimidinone 5'-phosphate reductase (Q9P7L3)

Literature: PMID:11889103, PMID:18671734, PMID:16730025
